Pathway figure: Mining of candidate genes involved in the biosynthesis of dextrorotatory borneol in Cinnamomum burmannii by transcriptomic analysis on three chemotypes
Paper: Mining of candidate genes involved in the biosynthesis of dextrorotatory borneol in Cinnamomum burmannii by transcriptomic analysis on three chemotypes. Zerui Yang, et al. PeerJ. 2020;8:e9311. PMC7293187, F1

Caption: Each solid arrow represents a biosynthetic reaction step. (A) Biosynthetic pathway of terpenes; (B) biosynthetic steps from BPP to D-borneol.
